# putative dimethyl sulfoxide reductase chaperone
KEGG ortholog K23349
Symbol: dmsD

Functional classification:
* KEGG Orthology (KO) > Brite Hierarchies > Protein families: genetic information processing > Chaperones and folding catalysts
* Chaperones and folding catalysts > Other chaperones and cochaperones > Others

Genes in model organisms:
* Escherichia coli K-12 MG1655: dmsD

Cross-references:
* COG: COG3381

References:
* Oresnik IJ et al. Identification of a twin-arginine leader-binding protein. Mol Microbiol 40:323-31 (2001) doi:10.1046/j.1365-2958.2001.02391.x
* Muller JA and DasSarma S. Genomic analysis of anaerobic respiration in the archaeon Halobacterium sp. strain NRC-1: dimethyl sulfoxide and trimethylamine N-oxide as terminal electron  acceptors. J Bacteriol 187:1659-67 (2005) doi:10.1128/JB.187.5.1659-1667.2005
